D-ribose degradation in Aliivibrio fischeri (strain MJ11) (Vibrio fischeri)

Class: Carbohydrate metabolism

Sub-pathway: D-ribose 5-phosphate from beta-D-ribopyranose
Step 1 of 2: D-ribose pyranase, gene rbsD (VFMJ11_1540), UniProt B5FEJ4, EC 5.4.99.62
  beta-D-ribopyranose = beta-D-ribofuranose [RHEA:25432]
  Location: Cytoplasm
  Evidence for the pathway: by sequence model
